Possible Homo sapiens genes, matched automatically to the figure's text: PTPN13, AGO2, MARCKS, PRKACB, EDNRA, PRKAR2B, PLCG1, FHOD1, PIK3CA, VIM, PTEN, WNT16, VEGFA

Caption: Ingenuity Pathway Analysis of hsa-miR-200c-3p in the circulation and ovarian cancer. Analysis of pathways associated with miR200c in the plasma and serum (A) and ovarian cancer (B). Six genes were found to be associated with miR-200c-3p (and other miRNAs w/seed AAUACUG) in plasma/serum pathway analysis (A). Focused ovarian cancer pathway analysis revealed miR-200c-3p was associated with the regulation of ten genes (predominantly growth factors) (B).
Paper: Transcriptomic analysis of patient plasma reveals circulating miR200c as a potential biomarker for high-grade serous ovarian cancer. Natalie J. Hannan, et al. Gynecol Oncol Rep. 2022 Feb;39:100894. PMC8717717, F2
Pathway figure: Transcriptomic analysis of patient plasma reveals circulating miR200c as a potential biomarker for high-grade serous ovarian cancer
